Map of metabolic pathway transcriptional level differences and transmembrane transport mechanisms
Multi-omics investigation of high-transglutaminase production mechanisms in Streptomyces mobaraensis and co-culture-enhanced fermentation strategies. Huanan Chang, et al. Front Microbiol. 2025;16(NA). PMC11835810, F5

Map of metabolic pathway transcriptional level differences and transmembrane transport mechanisms. (A) Annotation of key differential proteins involved in central carbon metabolism. Red arrows (upregulated), green arrows (downregulated), and black arrows (no significant change). (B) Sec pathway. Black (no significant change) and red (upregulated)

Text mining of the figure suggests these Homo sapiens genes: WDTC1, DECR1, ATP8A2, PAEP, PREP, PTPN22, ATM, UCN2
